MNXR181688: aldehyde dehydrogenase [NAD(P)+]

Reaction: NADH + eicosanoate = Palustradienal + NAD(+) + H2O
Not balanced or not checked.
EC numbers: 1.2.1.5 (aldehyde dehydrogenase [NAD(P)(+)])

The same reaction in each source database:
- ModelSEED rxn36370 (aldehyde dehydrogenase [NAD(P)+]; ALDEHYDE-DEHYDROGENASE-NADORNOP+-RXN.c.metaexp.ARACHIDIC_ACID_CPD-8716_NAD_NADH; ALDH; aldehyde:NAD(P)+ oxidoreductase): H2O + NAD + 8 H+ + Palustradienal = NADH + Arachidic acid
